MNXR132332: reaction in the MetaNetX namespace

Reaction: N-Acetylchitotriose (MNXM168502) + H2O (WATER) = acetate (MNXM26) + Chitotriose (MNXM729568)
Not balanced or not checked.
Compounds:
- N-Acetylchitotriose (MNXM168502; sabiorkM:29398)
- H2O (WATER; mnx:WATER), H2O, charge 0, SMILES [H]O[H]
- acetate (MNXM26; chebi:30089), C2H3O2, charge -1, SMILES CC(=O)[O-]
- Chitotriose (MNXM729568; sabiorkM:29397)
EC numbers: 3.5.1

The same reaction in each source database:
- SABIO-RK 13787: H2O + N-Acetylchitotriose = Acetate + Chitotriose
